c-di-GMP metabolic pathway
Screening for Diguanylate Cyclase (DGC) Inhibitors Mitigating Bacterial Biofilm Formation. Kyu Hong Cho, et al. Front Chem. 2020;8:264. PMC7186502, F1

c-di-GMP metabolic pathway. Diguanylate cyclases (DGCs) with a GGDEF domain synthesize c-di-GMP, which is degraded by phosphodiesterases (PDEs) with an HD-GYP or an EAL domain. Phosphodiesterases degrade c-di-GMP to pGpG first then GMP. Phosphodiesterases with the EAL domain degrade pGpG to GMP slower than those with the HD-GYP domain. Generally, c-di-GMP promotes bacterial biofilm formation. When DGC enzyme activity is lowered by chemical inhibitors, less amount of c-di-GMP is produced, then biofilm formation by bacteria is discouraged.

Candidate Homo sapiens genes, from OCR of the figure and alias matching: PDE1A, PDE2A, PDE4A, PDE4D, PDE8A, PDE6B, PDE8B, PDE1C, PDE3A, PDE3B, PDE4B, PDE4C, PDE6A, PDE6C, PDE7A, PDE9A, PDE1B, PDE10A, PDE7B, PDE11A, DAG1, DMD, NOS1, SGCA, SNTA1, UTRN, SSPN, SGCE, SNTG2, SGCZ, DTNA, DTNB, SGCB, SGCD, SNTB1, SNTG1, NT5C2
